Seryl-tRNA synthetase (serS, b0893, UniProt P0A8L1); also called Serine--tRNA ligase, SerRS, Seryl-tRNA(Ser/Sec) synthetase

Organism: Escherichia coli K-12 MG1655
EC: 6.1.1.11
Location: Cytoplasm
General function: Involved in nucleotide binding
Specific function: Catalyzes the attachment of serine to tRNA(Ser). Is also able to aminoacylate tRNA(Sec) with serine, to form the misacylated tRNA L-seryl-tRNA(Sec), which will be further converted into selenocysteinyl-tRNA(Sec)

Reactions:
Adenosine triphosphate + L-Serine + tRNA(Ser) <=> Adenosine monophosphate + Pyrophosphate + L-Seryl-tRNA(Ser)
Adenosine triphosphate + L-Serine + tRNA(Sec) <=> Adenosine monophosphate + Pyrophosphate + L-Seryl-tRNA(Sec)
L-Serine + Adenosine triphosphate + Hydrogen ion + tRNA(Ser) => Adenosine monophosphate + Pyrophosphate + L-Seryl-tRNA(Ser)
Adenosine triphosphate + L-Serine + tRNA(Ser) => Adenosine monophosphate + Pyrophosphate + L-seryl-tRNA(Ser)
Adenosine triphosphate + L-Serine + tRNA(Sec) => Adenosine monophosphate + Pyrophosphate + L-seryl-tRNA(Sec)

Metabolites:
Adenosine monophosphate; Adenosine triphosphate; Hydrogen ion; L-Serine; Pyrophosphate

Gene Ontology:
Component: cell part; cytoplasm; intracellular part
Function: adenyl nucleotide binding; adenyl ribonucleotide binding; aminoacyl-tRNA ligase activity; ATP binding; binding; catalytic activity; ligase activity; ligase activity, forming aminoacyl-tRNA and related compounds; ligase activity, forming carbon-oxygen bonds; nucleoside binding; nucleotide binding; purine nucleoside binding; serine-tRNA ligase activity
Process: biosynthetic process; cellular macromolecule biosynthetic process; cellular macromolecule metabolic process; macromolecule biosynthetic process; macromolecule metabolic process; metabolic process; ncRNA metabolic process; RNA metabolic process; seryl-tRNA aminoacylation; translation; tRNA aminoacylation; tRNA aminoacylation for protein translation; tRNA metabolic process

References:
PMID 3062312, PMID 9278503, PMID 8065908, PMID 2205803, PMID 3029694, PMID 16738553, PMID 1859832, PMID 2963963, PMID 8905232, PMID 8508916, PMID 7537870